ELF2 (Homo sapiens): relations recorded in Comparative Toxicogenomics Database
Pathway Commons computed the links between genes from records about chemicals. Many just mean that two genes share a chemical or a treatment in the cited papers.

ELF2 is affected by 17beta-hydroxy-5alpha-androstan-3-one [PMID 29581250]; CGP 52608 [PMID 28238834]; FR900359 [PMID 37730182]; Resveratrol [PMID 23557933]; acrolein [PMID 32699268]; aflatoxin B1 [PMID 27153756]; all-trans-retinoic acid [PMID 16054129]; alpha-pinene [PMID 32699268]; aristolochic acid A [PMID 33212167]; arsenite(3-) [PMID 23974009]; benzo[a]pyrene [PMID 27901495]; bisphenol A [PMID 31601247]; caffeine [PMID 35688186]; calcitriol [PMID 16002434]; carbamazepine [PMID 24752500]; coumarin [PMID 35688186]; curcumin [PMID 15713895]; diclofenac [PMID 24752500]; dicrotophos [PMID 28302478]; doxorubicin [PMID 29803840]; formaldehyde [PMID 20655997]; fulvestrant [PMID 31601247]; hydrogen peroxide [PMID 20044591]; ozone [PMID 32699268, 35430440]; potassium chromate [PMID 22714537].
ELF2 is affected by volatile organic compound [PMID 32699268].
ELF2 is in a complex with RORA.